iLF82_1304: siderophore biosynthesis
Organism: Escherichia coli LF82
1 reaction and 1 gene.

reaction | equation | compartment | EC | gene rule | PMID
Salicylate synthase | Isochorismate => Pyruvate + Salicylate | cytosol | 4.2.99.21 | LF82_295 | -